a beta-D-Gal-(1->3)-alpha-D-GalNAc-(1->3)-[alpha-L-Fuc-(1->2)]-beta-D-Gal-(1->4)-beta-D-GlcNAc derivative + H2O = an alpha-D-GalNAc-(1->3)-[alpha-L-Fuc-(1->2)]-beta-D-Gal-(1->4)-beta-D-GlcNAc derivative + D-galactose
Rhea reaction RHEA:82799

Participants:
- a beta-D-Gal-(1->3)-alpha-D-GalNAc-(1->3)-[alpha-L-Fuc-(1->2)]-beta-D-Gal-(1->4)-beta-D-GlcNAc derivative [β-D-Gal-(1→3)-α-D-GalNAc-(1→3)-[α-L-Fuc-(1→2)]-β-D-Gal-(1→4)-β-D-GlcNAc]: CHEBI:232504; formula C34H57N2O25R, charge 0; SMILES *O[C@@H]1O[C@H](CO)[C@@H](O[C@@H]2O[C@H](CO)[C@H](O)[C@H](O[C@H]3O[C@H](CO)[C@H](O)[C@H](O[C@@H]4O[C@H](CO)[C@H](O)[C@H](O)[C@H]4O)[C@H]3NC(C)=O)[C@H]2O[C@@H]2O[C@@H](C)[C@@H](O)[C@@H](O)[C@@H]2O)[C@H](O)[C@H]1NC(C)=O
- H2O [water]: CHEBI:15377; formula H2O, charge 0; SMILES O
- an alpha-D-GalNAc-(1->3)-[alpha-L-Fuc-(1->2)]-beta-D-Gal-(1->4)-beta-D-GlcNAc derivative [α-D-GalNAc-(1→3)-[α-L-Fuc-(1→2)]-β-D-Gal-(1→4)-β-D-GlcNAc]: CHEBI:232506; formula C28H47N2O20R, charge 0; SMILES *O[C@@H]1O[C@H](CO)[C@@H](O[C@@H]2O[C@H](CO)[C@H](O)[C@H](O[C@H]3O[C@H](CO)[C@H](O)[C@H](O)[C@H]3NC(C)=O)[C@H]2O[C@@H]2O[C@@H](C)[C@@H](O)[C@@H](O)[C@@H]2O)[C@H](O)[C@H]1NC(C)=O
- D-galactose [D-galactopyranose]: CHEBI:4139; formula C6H12O6, charge 0; SMILES OC[C@H]1OC(O)[C@H](O)[C@@H](O)[C@H]1O
Reaction SMILES (left to right): *O[C@@H]1O[C@H](CO)[C@@H](O[C@@H]2O[C@H](CO)[C@H](O)[C@H](O[C@H]3O[C@H](CO)[C@H](O)[C@H](O[C@@H]4O[C@H](CO)[C@H](O)[C@H](O)[C@H]4O)[C@H]3NC(C)=O)[C@H]2O[C@@H]2O[C@@H](C)[C@@H](O)[C@@H](O)[C@@H]2O)[C@H](O)[C@H]1NC(C)=O.[H]O[H]>>*O[C@@H]1O[C@H](CO)[C@@H](O[C@@H]2O[C@H](CO)[C@H](O)[C@H](O[C@H]3O[C@H](CO)[C@H](O)[C@H](O)[C@H]3NC(C)=O)[C@H]2O[C@@H]2O[C@@H](C)[C@@H](O)[C@@H](O)[C@@H]2O)[C@H](O)[C@H]1NC(C)=O.OC[C@H]1OC(O)[C@H](O)[C@@H](O)[C@H]1O
Status: approved, chemically balanced.

Literature: PMID:38684911
